MNXR120060: reaction in the MetaNetX namespace

Reaction: 2-(8-hydroxy-2-oxotridecyl)-6-oxopyran-4-olate (MNXM147713) + H(+) (MNXM1) + NADPH (MNXM738702) = 2-(2,8-dihydroxytridecyl)-6-oxopyran-4-olate (MNXM148620) + NADP(+) (MNXM5)
Mass and charge balanced.
Compounds:
- 2-(8-hydroxy-2-oxotridecyl)-6-oxopyran-4-olate (MNXM147713; metacycM:CPD-17645), C18H27O5, charge -1, SMILES CCCCCC(O)CCCCCC(=O)CC1=CC([O-])=CC(=O)O1
- H(+) (MNXM1; mnx:PROTON), H, charge 1, SMILES [H+]
- NADPH (MNXM738702; chebi:57783), C21H26N7O17P3, charge -4, SMILES NC(=O)C1=CN([C@@H]2O[C@H](COP(=O)([O-])OP(=O)([O-])OC[C@H]3O[C@@H](N4C=NC5=C4N=CN=C5N)[C@H](OP(=O)([O-])[O-])[C@@H]3O)[C@@H](O)[C@H]2O)C=CC1
- 2-(2,8-dihydroxytridecyl)-6-oxopyran-4-olate (MNXM148620; metacycM:CPD-17646), C18H29O5, charge -1, SMILES CCCCCC(O)CCCCCC(O)CC1=CC([O-])=CC(=O)O1
- NADP(+) (MNXM5; chebi:58349), C21H25N7O17P3, charge -3, SMILES NC(=O)C1=CC=C[N+]([C@@H]2O[C@H](COP(=O)([O-])OP(=O)([O-])OC[C@H]3O[C@@H](N4C=NC5=C4N=CN=C5N)[C@H](OP(=O)([O-])[O-])[C@@H]3O)[C@@H](O)[C@H]2O)=C1
EC numbers: 1.1.1

The same reaction in each source database:
- MetaCyc RXN-16406: 2-(2,8-dihydroxytridecyl)-6-oxopyran-4-olate + NADP+ <= 2-(8-hydroxy-2-oxotridecyl)-6-oxopyran-4-olate + NADPH + H+
- ModelSEED rxn43125: NADP + 2-(2,8-dihydroxytridecyl)-6-oxopyran-4-olate = NADPH + H+ + 2-(8-hydroxy-2-oxotridecyl)-6-oxopyran-4-olate
